gingerenone A
Homo sapiens, Comparative Toxicogenomics Database, MeSH C000604237

Gingerenone A results in increased expression of mRNA:
- ANKRD1, CDKN1A, EDN1, SERPINE1, TAGLN (PMID 35326237)

Gingerenone A results in increased expression of protein:
- BBC3 (PMID 26242912)
- H2AX (PMID 35326237)

Gingerenone A results in decreased activity of protein:
- JAK2, RPS6KB1 (PMID 26242912)

Gingerenone A results in decreased phosphorylation of protein:
- RPS6, STAT3 (PMID 26242912)

Gingerenone A results in increased phosphorylation of protein:
- AKT1 (PMID 26242912)

Gingerenone A results in increased expression of protein modified form:
- BCL2L11 (PMID 26242912)

Interactions in context:
- gingerenone A inhibits the reaction [Lipopolysaccharides results in increased expression of CCL2 mRNA] (PMID 28513976)
- gingerenone A inhibits the reaction [Lipopolysaccharides results in increased expression of CCL2 protein] (PMID 28513976)
- gingerenone A inhibits the reaction [TNF protein results in increased expression of CCL2 mRNA] (PMID 28513976)
- gingerenone A inhibits the reaction [TNF protein results in increased expression of CCL2 protein] (PMID 28513976)
- gingerenone A inhibits the reaction [Lipopolysaccharides results in increased phosphorylation of CHUK protein] (PMID 28513976)
- gingerenone A inhibits the reaction [TNF protein results in increased phosphorylation of CHUK protein] (PMID 28513976)
- gingerenone A inhibits the reaction [Lipopolysaccharides results in decreased expression of GPX4 protein] (PMID 36135333)
- Acetylcysteine inhibits the reaction [gingerenone A results in increased expression of H2AX protein] (PMID 35326237)
- gingerenone A inhibits the reaction [Lipopolysaccharides results in decreased expression of HMOX1 protein] (PMID 36135333)
- JAK2 protein results in increased susceptibility to gingerenone A (PMID 26242912)
- gingerenone A inhibits the reaction [Lipopolysaccharides results in decreased expression of NFE2L2 protein] (PMID 36135333)
- gingerenone A inhibits the reaction [Lipopolysaccharides results in increased phosphorylation of and results in decreased expression of NFKBIA protein] (PMID 28513976)
- gingerenone A inhibits the reaction [TNF protein results in increased phosphorylation of and results in decreased expression of NFKBIA protein] (PMID 28513976)
- gingerenone A inhibits the reaction [Lipopolysaccharides results in decreased expression of NQO1 protein] (PMID 36135333)
- gingerenone A results in decreased phosphorylation of and results in decreased activity of RPS6KB1 protein (PMID 33050000)
- RPS6KB1 protein results in increased susceptibility to gingerenone A (PMID 26242912)
- gingerenone A inhibits the reaction [TNF protein results in increased expression of VCAM1 mRNA] (PMID 28513976)
- gingerenone A inhibits the reaction [TNF protein results in increased expression of VCAM1 protein] (PMID 28513976)
- gingerenone A inhibits the reaction [Lipopolysaccharides results in increased expression of VCAM1 mRNA] (PMID 28513976)
- gingerenone A inhibits the reaction [Lipopolysaccharides results in increased expression of VCAM1 protein] (PMID 28513976)

Effects on cell and tissue processes:
- gingerenone A inhibits the reaction [Lipopolysaccharides results in increased leukocyte adhesion to vascular endothelial cell], in Human Umbilical Vein Endothelial Cells, Monocytes, Cell Line, Tumor (PMID 28513976)
- gingerenone A inhibits the reaction [TNF protein results in increased leukocyte adhesion to vascular endothelial cell], in Human Umbilical Vein Endothelial Cells, Monocytes, Cell Line, Tumor (PMID 28513976)
- Acetylcysteine inhibits the reaction [gingerenone A results in decreased mitotic G2/M transition checkpoint], in Breast, MCF-7 Cells (PMID 35326237)
- gingerenone A results in decreased mitotic G2/M transition checkpoint, in Breast, MCF-7 Cells (PMID 35326237)
- Acetylcysteine inhibits the reaction [gingerenone A results in increased negative regulation of cell population proliferation], in Breast, MCF-7 Cells (PMID 35326237)
- gingerenone A results in increased negative regulation of cell population proliferation, in Breast, MCF-7 Cells (PMID 35326237)
- gingerenone A results in increased positive regulation of apoptotic process, in HCT116 Cells (PMID 26242912)
- Acetylcysteine inhibits the reaction [gingerenone A results in increased positive regulation of cellular senescence], in Breast, MCF-7 Cells (PMID 35326237)
- gingerenone A results in increased positive regulation of cellular senescence, in Breast, MCF-7 Cells (PMID 35326237)
- gingerenone A inhibits the reaction [Lipopolysaccharides results in increased positive regulation of NF-kappaB transcription factor activity], in Human Umbilical Vein Endothelial Cells (PMID 28513976)
- gingerenone A inhibits the reaction [TNF protein results in increased positive regulation of NF-kappaB transcription factor activity], in Human Umbilical Vein Endothelial Cells (PMID 28513976)
- Acetylcysteine inhibits the reaction [[gingerenone A results in increased positive regulation of reactive oxygen species biosynthetic process] which results in increased abundance of Reactive Oxygen Species], in Breast, MCF-7 Cells (PMID 35326237)
- [gingerenone A results in increased positive regulation of reactive oxygen species biosynthetic process] which results in increased abundance of Reactive Oxygen Species, in Breast, MCF-7 Cells (PMID 35326237)
- Acetylcysteine inhibits the reaction [gingerenone A results in increased positive regulation of superoxide dismutase activity], in Breast, MCF-7 Cells, Mitochondria (PMID 35326237)
- gingerenone A results in increased positive regulation of superoxide dismutase activity, in Breast, MCF-7 Cells, Mitochondria (PMID 35326237)
- gingerenone A results in decreased viral life cycle, in Lung, A549 Cells (PMID 33050000)
- JAK2 protein inhibits the reaction [gingerenone A results in decreased viral life cycle], in Lung, A549 Cells (PMID 33050000)
